Selenium
Oryctolagus cuniculus, Comparative Toxicogenomics Database, MeSH D012643

Selenium affects the expression of mRNA:
- GPX1 (PMID 12452969)

Selenium deficiency results in decreased activity of protein:
- GPX1 (PMID 12452969)

Selenium deficiency results in decreased expression of mRNA:
- GPX1 (PMID 12452969)

Interactions in context:
- [Sodium Selenite results in increased abundance of Selenium] inhibits the reaction [[Cadmium Chloride results in increased abundance of Cadmium] which results in increased expression of ATG12 mRNA] (PMID 34252479)
- [Sodium Selenite results in increased abundance of Selenium] inhibits the reaction [[Cadmium Chloride results in increased abundance of Cadmium] which results in increased expression of ATG3 mRNA] (PMID 34252479)
- [Sodium Selenite results in increased abundance of Selenium] inhibits the reaction [[Cadmium Chloride results in increased abundance of Cadmium] which results in increased expression of ATG5 mRNA] (PMID 34252479)
- [Sodium Selenite results in increased abundance of Selenium] inhibits the reaction [[Cadmium Chloride results in increased abundance of Cadmium] which results in increased expression of ATG7 mRNA] (PMID 34252479)
- [Sodium Selenite results in increased abundance of Selenium] inhibits the reaction [[Cadmium Chloride results in increased abundance of Cadmium] which results in increased expression of BECN1 mRNA] (PMID 34252479)
- [Sodium Selenite results in increased abundance of Selenium] inhibits the reaction [[Cadmium Chloride results in increased abundance of Cadmium] which results in increased expression of BECN1 protein] (PMID 34252479)
- [Sodium Selenite results in increased abundance of Selenium] inhibits the reaction [[Cadmium Chloride results in increased abundance of Cadmium] which results in increased expression of HMOX1 mRNA] (PMID 34252479)
- [Sodium Selenite results in increased abundance of Selenium] which results in increased expression of HMOX1 protein (PMID 34252479)
- [Sodium Selenite results in increased abundance of Selenium] inhibits the reaction [[Cadmium Chloride results in increased abundance of Cadmium] which results in decreased expression of KEAP1 mRNA] (PMID 34252479)
- [Sodium Selenite results in increased abundance of Selenium] inhibits the reaction [[Cadmium Chloride results in increased abundance of Cadmium] which results in increased expression of MAP1LC3B mRNA] (PMID 34252479)
- [Sodium Selenite results in increased abundance of Selenium] inhibits the reaction [[Cadmium Chloride results in increased abundance of Cadmium] which results in increased expression of MAPK1 mRNA] (PMID 34252479)
- [Sodium Selenite results in increased abundance of Selenium] inhibits the reaction [[Cadmium Chloride results in increased abundance of Cadmium] which results in increased expression of NFE2L2 mRNA] (PMID 34252479)
- [Sodium Selenite results in increased abundance of Selenium] inhibits the reaction [[Cadmium Chloride results in increased abundance of Cadmium] which results in increased expression of NFE2L2 protein] (PMID 34252479)
- [Sodium Selenite results in increased abundance of Selenium] inhibits the reaction [[Cadmium Chloride results in increased abundance of Cadmium] which results in increased expression of NQO1 mRNA] (PMID 34252479)
- [Sodium Selenite results in increased abundance of Selenium] inhibits the reaction [[Cadmium Chloride results in increased abundance of Cadmium] which results in decreased expression of PRKAA1 mRNA] (PMID 34252479)
- [Sodium Selenite results in increased abundance of Selenium] inhibits the reaction [[Cadmium Chloride results in increased abundance of Cadmium] which results in increased expression of PRKAA2 mRNA] (PMID 34252479)
- [Sodium Selenite results in increased abundance of Selenium] inhibits the reaction [[Cadmium Chloride results in increased abundance of Cadmium] which results in increased expression of PRKAB1 mRNA] (PMID 34252479)
- [Sodium Selenite results in increased abundance of Selenium] inhibits the reaction [[Cadmium Chloride results in increased abundance of Cadmium] which results in decreased expression of PRKAB2 mRNA] (PMID 34252479)
- [Sodium Selenite results in increased abundance of Selenium] inhibits the reaction [[Cadmium Chloride results in increased abundance of Cadmium] which results in increased expression of PRKAG3 mRNA] (PMID 34252479)
- [Sodium Selenite results in increased abundance of Selenium] inhibits the reaction [[Cadmium Chloride results in increased abundance of Cadmium] which results in increased expression of SQSTM1 mRNA] (PMID 34252479)

Effects on cell and tissue processes:
- [Sodium Selenite results in increased abundance of Selenium] inhibits the reaction [[Cadmium Chloride results in increased abundance of Cadmium] which results in increased mitochondrion organization], in Cerebrum, Mitochondria (PMID 34252479)
- [Sodium Selenite results in increased abundance of Selenium] inhibits the reaction [[Cadmium Chloride results in increased abundance of Cadmium] which results in increased necrotic cell death], in Brain, Neurons (PMID 34252479)
- [Sodium Selenite results in increased abundance of Selenium] inhibits the reaction [[Cadmium Chloride results in increased abundance of Cadmium] which results in increased vacuole organization], in Brain, Neurons (PMID 34252479)
